Candidate Homo sapiens genes, from OCR of the figure and alias matching: PDGFB, NOX4, PDK1, UNK, MTOR, PAK1

Caption: Platelet-derived growth factor-β (PDGF-β)-activated pathways mediating vascular smooth muscle cell (VSMC) migration. After platelet-derived growth factor receptor-β (PDGF-R ββ ) activation, NADPH oxidase-1 (Nox1)-released peroxide (H2O2) activates Slingshot1L (SSLH1) and LIM kinase (LIMK), cofilin phosphatase and kinase, respectively. The net result is cofilin.dephosphorylation leading to actin reorganization and ultimately migration. Furthermore, PDGF-induced H2O2 activates the Src/ (phosphoinositide-dependent kinase-1) PDK1/ (p21-activated protein kinase) PAK1 signaling pathway mediating VSMC migration. Additionally, Src activation increases L-type voltage-dependent calcium channel (CaV1.2) activity leading to increased intracellular calcium (Ca2+) concentration, and consequently VSMC migration. In addition, ERK1/2, JNK and p38 mediate PDGF-induced migration. Whether the activation of these MAPKs is ROS-dependent is yet to be determined. Figure key: arrow: activation, question mark: potential crosstalk.
Paper: Reactive Oxygen Species: Modulators of Phenotypic Switch of Vascular Smooth Muscle Cells. Adnan Badran, et al. Int J Mol Sci. 2020 Nov;21(22):8764. PMC7699590, Figure 2
Pathway figure: Platelet-derived growth factorB (PDGFB)-activated pathways mediating vascular smooth muscle cell (VSMC) migration
